pectin degradation locus of Prevotella sp. PROD (PUL0621)
=========================================================

Experimentally studied polysaccharide utilization locus (dbCAN-PUL).
Substrate: pectin
Direction: degradation
Organism: Prevotella sp. PROD
Genome: JABKKE010000002.1, 129359-150740
Loci: HPS55_02230-HPS55_02270
Evidence: RNA-Seq
PMID: 33113351
CAZyme families: GH133,GH3,GH57,GT4
Paper: Distinct Polysaccharide Utilization Determines Interspecies Competition between Intestinal Prevotella spp. 33113351, Cell Host Microbe. 2020 Dec 9;28(6):838-852.e6. doi: 10.1016/j.chom.2020.09.012. Epub 2020 Oct 27.

Prevotella spp. are a dominant bacterial genus within the human gut. Multiple Prevotella spp. co-exist in some individuals, particularly those consuming plant-based diets. Additionally, Prevotella spp. exhibit variability in the utilization of diverse complex carbohydrates. To investigate the relationship between Prevotella competition and diet, we isolated Prevotella species from the mouse gut, analyzed their genomes and transcriptomes in vivo, and performed competition experiments between species in mice. Diverse dominant Prevotella species compete for similar metabolic niches in vivo, which is linked to the upregulation of specific polysaccharide utilization loci (PULs). Complex plant-derived polysaccharides are required for Prevotella spp. expansion, with arabinoxylans having a prominent impact on species abundance. The most dominant Prevotella species encodes a specific tandem-repeat trsusC/D PUL that enables arabinoxylan utilization and is conserved in human Prevotella copri strains, particularly among those consuming a vegan diet. These findings suggest that efficient (arabino)xylan-utilization is a factor contributing to Prevotella dominance.

Genes in order:

HPS55_02230, 1-3237 (+): transporter, TC 1.B.14.6.1
HPS55_02235, 3259-5190 (+): RagB/SusD family nutrient uptake outer membrane protein
HPS55_02240, 5209-6807 (+): DUF5123 domain-containing protein
HPS55_02250, 9337-11919 (+): CAZyme, GH3
HPS55_02255, 12133-16029 (-): transcription factor, HTH_AraC,HTH_AraC,DBD-SUPERFAMILY + 0036286,DBD-SUPERFAMILY + 0035607
HPS55_02260, 16671-18074 (-): CAZyme, GH57
HPS55_02265, 18149-19417 (-): CAZyme, GT4
HPS55_02270, 19433-21382 (-): CAZyme, GH133